Pathway: L-proline biosynthesis
Organism: Escherichia coli O8 (strain IAI1)

Class: Amino-acid biosynthesis

Sub-pathway: L-glutamate 5-semialdehyde from L-glutamate
Step 1 of 2: Glutamate 5-kinase, gene proB (ECIAI1_0281), UniProt B7M271, EC 2.7.2.11
  L-glutamate + ATP = L-glutamyl 5-phosphate + ADP [RHEA:14877]
  Location: Cytoplasm
  Function: Catalyzes the transfer of a phosphate group to glutamate to form L-glutamate 5-phosphate.
  Evidence for the pathway: by sequence model
Step 2 of 2: Gamma-glutamyl phosphate reductase, gene proA (ECIAI1_0282), UniProt B7M272, EC 1.2.1.41
  L-glutamate 5-semialdehyde + phosphate + NADP(+) = L-glutamyl 5-phosphate + NADPH + H(+) [RHEA:19541]
  Location: Cytoplasm
  Evidence for the pathway: by sequence model
